Pathogenesis, Molecular Mechanisms, and Therapeutic Potential of the Interferon Pathway in Systemic Lupus Erythematosus and Other Autoimmune Diseases
The Pathogenesis, Molecular Mechanisms, and Therapeutic Potential of the Interferon Pathway in Systemic Lupus Erythematosus and Other Autoimmune Diseases. Madhu Ramaswamy, et al. Int J Mol Sci. 2021 Oct;22(20):11286. PMC8540355, F2

Type I interferons and immune complex formation contributes to organ damage in the cycle of SLE pathophysiology. BAFF, B-cell activating factor; IFN, interferon; IL, interleukin; mDC, myeloid dendritic cell; NK, natural killer; pDC, plasmacytoid dendritic cell; SLE, systemic lupus erythematosus; TNFα, tumor necrosis factor alpha.

Candidate Homo sapiens genes, from OCR of the figure and alias matching: ADAM11, CCL22, PDC, PNKD, TNFSF13B, IL12A, IL12B, IL37, IL23A, IL6, IFNA1
